EC 2.1.1.72: site-specific DNA-methyltransferase (adenine-specific) (BRENDA) (part 2 of 7)
Reaction: S-adenosyl-L-methionine + DNA adenine = S-adenosyl-L-homocysteine + DNA 6-methylaminopurine
kcat in Escherichia coli: 0.0009 s-1 for DNA adenine (using the non-preferred sequence 5'-GCATAAAAGATCGTCTAAATG-3', mutant enzyme R116A, in 20 mM potassium phosphate, pH 7.5, 200 mM NaCl, 0.2 mM EDTA, 0.2 mg/ml bovine serum albumin, 2 mM dithiothreitol, 10% (v/v) glycerol, at 22°C) [Coffin 2009b]; 0.0015 s-1 for DNA adenine (using the preferred sequence 5'-GCATACCGGATCAAGTAAATG-3', mutant enzyme N126A, in 20 mM potassium phosphate, pH 7.5, 200 mM NaCl, 0.2 mM EDTA, 0.2 mg/ml bovine serum albumin, 2 mM dithiothreitol, 10% (v/v) glycerol, at 22°C) [Coffin 2009b]; 0.0038 s-1 for DNA adenine (using the preferred sequence 5'-GCATACCGGATCAAGTAAATG-3', wild type enzyme, in 20 mM potassium phosphate, pH 7.5, 200 mM NaCl, 0.2 mM EDTA, 0.2 mg/ml bovine serum albumin, 2 mM dithiothreitol, 10% (v/v) glycerol, at 22°C) [Coffin 2009b]; 0.0055 s-1 for DNA adenine (using the preferred sequence 5'-GCATACCGGATCAAGTAAATG-3', mutant enzyme K139A, in 20 mM potassium phosphate, pH 7.5, 200 mM NaCl, 0.2 mM EDTA, 0.2 mg/ml bovine serum albumin, 2 mM dithiothreitol, 10% (v/v) glycerol, at 22°C) [Coffin 2009b]; 0.008 s-1 for DNA adenine (using the non-preferred sequence 5'-GCATAAAAGATCGTCTAAATG-3', mutant enzyme K139A, in 20 mM potassium phosphate, pH 7.5, 200 mM NaCl, 0.2 mM EDTA, 0.2 mg/ml bovine serum albumin, 2 mM dithiothreitol, 10% (v/v) glycerol, at 22°C) [Coffin 2009b]; 0.0083 s-1 for DNA adenine (using the preferred sequence 5'-GCATACCGGATCAAGTAAATG-3', mutant enzyme R95A, in 20 mM potassium phosphate, pH 7.5, 200 mM NaCl, 0.2 mM EDTA, 0.2 mg/ml bovine serum albumin, 2 mM dithiothreitol, 10% (v/v) glycerol, at 22°C) [Coffin 2009b]; 0.013 s-1 for DNA adenine (using the preferred sequence 5'-GCATACCGGATCAAGTAAATG-3', mutant enzyme R116A, in 20 mM potassium phosphate, pH 7.5, 200 mM NaCl, 0.2 mM EDTA, 0.2 mg/ml bovine serum albumin, 2 mM dithiothreitol, 10% (v/v) glycerol, at 22°C) [Coffin 2009b]; 0.015 s-1 for DNA adenine (using the non-preferred sequence 5'-GCATAAAAGATCGTCTAAATG-3', wild type enzyme, in 20 mM potassium phosphate, pH 7.5, 200 mM NaCl, 0.2 mM EDTA, 0.2 mg/ml bovine serum albumin, 2 mM dithiothreitol, 10% (v/v) glycerol, at 22°C) [Coffin 2009b]; 0.019 s-1 for DNA adenine (using the preferred sequence 5'-GCATACCGGATCAAGTAAATG-3', mutant enzyme R137A, in 20 mM potassium phosphate, pH 7.5, 200 mM NaCl, 0.2 mM EDTA, 0.2 mg/ml bovine serum albumin, 2 mM dithiothreitol, 10% (v/v) glycerol, at 22°C) [Coffin 2009b]; 0.02 s-1 for DNA adenine (using the preferred sequence 5'-GCATACCGGATCAAGTAAATG-3', mutant enzyme N132A, in 20 mM potassium phosphate, pH 7.5, 200 mM NaCl, 0.2 mM EDTA, 0.2 mg/ml bovine serum albumin, 2 mM dithiothreitol, 10% (v/v) glycerol, at 22°C) [Coffin 2009b]
kcat in Escherichia coli: 0.058 s-1 for DNA adenine (using the non-preferred sequence 5'-GCATAAAAGATCGTCTAAATG-3', mutant enzyme R137A, in 20 mM potassium phosphate, pH 7.5, 200 mM NaCl, 0.2 mM EDTA, 0.2 mg/ml bovine serum albumin, 2 mM dithiothreitol, 10% (v/v) glycerol, at 22°C) [Coffin 2009b]; 0.0002 s-1 for double stranded DNA adenine (with specific sequence AGGCTT/TCCGAA, at pH 7.0 and 37°C) [Wons 2018]; 0.00022 s-1 for double stranded DNA adenine (with specific sequence ACGCTT/TGCGAA, at pH 7.0 and 37°C) [Wons 2018]; 0.00022 s-1 for double stranded DNA adenine (with specific sequence TAGCTT/ATGCAA, at pH 7.0 and 37°C) [Wons 2018]; 0.00025 s-1 for double stranded DNA adenine (with specific sequence ATGCTT/TACGAA, at pH 7.0 and 37°C) [Wons 2018]; 0.00027 s-1 for double stranded DNA adenine (with specific sequence AACCTT/TTGGAA, at pH 7.0 and 37°C) [Wons 2018]; 0.00033 s-1 for double stranded DNA adenine (with specific sequence AAACTT/TTTGAA, at pH 7.0 and 37°C) [Wons 2018]; 0.00033 s-1 for double stranded DNA adenine (with specific sequence AATCTT/TTAGAA, at pH 7.0 and 37°C) [Wons 2018]; 0.00033 s-1 for double stranded DNA adenine (with specific sequence CAGCTT/GTCGAA, at pH 7.0 and 37°C) [Wons 2018]; 0.00033 s-1 for double stranded DNA adenine (with specific sequence GAGCTT/CTCGAA, at pH 7.0 and 37°C) [Wons 2018]; 0.0005 s-1 for single stranded DNA adenine (with specific sequence AAGCTT, at pH 7.0 and 37°C) [Wons 2018]; 0.0015 s-1 for double stranded DNA adenine (with specific sequence AAGCTT/TTCGAA, at pH 7.0 and 37°C) [Wons 2018]; 0.0021 s-1 for double stranded DNA adenine (with specific sequence MAGCTT/TTCGAA, at pH 7.0 and 37°C) [Wons 2018]
kcat/KM in Escherichia coli: 168 mM-1 s-1 for DNA adenine (using the DNA sequence 5'-GCATACCCGATCAAGTAAATG-3', wild type enzyme, in 20 mM potassium phosphate, pH 7.5, 200 mM NaCl, 0.2 mM EDTA, 0.2 mg/ml bovine serum albumin, 2 mM dithiothreitol, 10% (v/v) glycerol, at 22°C) [Coffin 2008]; 187 mM-1 s-1 for DNA adenine (using the DNA sequence 5'-GCATAAAAGATCGTCTAAATG-3', wild type enzyme, in 20 mM potassium phosphate, pH 7.5, 200 mM NaCl, 0.2 mM EDTA, 0.2 mg/ml bovine serum albumin, 2 mM dithiothreitol, 10% (v/v) glycerol, at 22°C) [Coffin 2008]; 48.3 mM-1 s-1 for DNA adenine (using the preferred sequence 5'-GCATACCGGATCAAGTAAATG-3', mutant enzyme N126A, in 20 mM potassium phosphate, pH 7.5, 200 mM NaCl, 0.2 mM EDTA, 0.2 mg/ml bovine serum albumin, 2 mM dithiothreitol, 10% (v/v) glycerol, at 22°C) [Coffin 2009b]; 100 mM-1 s-1 for DNA adenine (using the preferred sequence 5'-GCATACCGGATCAAGTAAATG-3', mutant enzyme R95A, in 20 mM potassium phosphate, pH 7.5, 200 mM NaCl, 0.2 mM EDTA, 0.2 mg/ml bovine serum albumin, 2 mM dithiothreitol, 10% (v/v) glycerol, at 22°C) [Coffin 2009b]; 117 mM-1 s-1 for DNA adenine (using the non-preferred sequence 5'-GCATAAAAGATCGTCTAAATG-3', mutant enzyme R95A, in 20 mM potassium phosphate, pH 7.5, 200 mM NaCl, 0.2 mM EDTA, 0.2 mg/ml bovine serum albumin, 2 mM dithiothreitol, 10% (v/v) glycerol, at 22°C) [Coffin 2009b]; 125 mM-1 s-1 for DNA adenine (using the preferred sequence 5'-GCATACCGGATCAAGTAAATG-3', mutant enzyme K139A, in 20 mM potassium phosphate, pH 7.5, 200 mM NaCl, 0.2 mM EDTA, 0.2 mg/ml bovine serum albumin, 2 mM dithiothreitol, 10% (v/v) glycerol, at 22°C) [Coffin 2009b]; 133 mM-1 s-1 for DNA adenine (using the non-preferred sequence 5'-GCATAAAAGATCGTCTAAATG-3', mutant enzyme R116A, in 20 mM potassium phosphate, pH 7.5, 200 mM NaCl, 0.2 mM EDTA, 0.2 mg/ml bovine serum albumin, 2 mM dithiothreitol, 10% (v/v) glycerol, at 22°C) [Coffin 2009b]; 160 mM-1 s-1 for DNA adenine (using the non-preferred sequence 5'-GCATAAAAGATCGTCTAAATG-3', mutant enzyme N132A, in 20 mM potassium phosphate, pH 7.5, 200 mM NaCl, 0.2 mM EDTA, 0.2 mg/ml bovine serum albumin, 2 mM dithiothreitol, 10% (v/v) glycerol, at 22°C) [Coffin 2009b]; 167 mM-1 s-1 for DNA adenine (using the preferred sequence 5'-GCATACCGGATCAAGTAAATG-3', wild type enzyme, in 20 mM potassium phosphate, pH 7.5, 200 mM NaCl, 0.2 mM EDTA, 0.2 mg/ml bovine serum albumin, 2 mM dithiothreitol, 10% (v/v) glycerol, at 22°C) [Coffin 2009b]; 187 mM-1 s-1 for DNA adenine (using the non-preferred sequence 5'-GCATAAAAGATCGTCTAAATG-3', wild type enzyme, in 20 mM potassium phosphate, pH 7.5, 200 mM NaCl, 0.2 mM EDTA, 0.2 mg/ml bovine serum albumin, 2 mM dithiothreitol, 10% (v/v) glycerol, at 22°C) [Coffin 2009b]
kcat/KM in Escherichia coli: 223 mM-1 s-1 for DNA adenine (using the preferred sequence 5'-GCATACCGGATCAAGTAAATG-3', mutant enzyme R137A, in 20 mM potassium phosphate, pH 7.5, 200 mM NaCl, 0.2 mM EDTA, 0.2 mg/ml bovine serum albumin, 2 mM dithiothreitol, 10% (v/v) glycerol, at 22°C) [Coffin 2009b]; 262 mM-1 s-1 for DNA adenine (using the non-preferred sequence 5'-GCATAAAAGATCGTCTAAATG-3', mutant enzyme R137A, in 20 mM potassium phosphate, pH 7.5, 200 mM NaCl, 0.2 mM EDTA, 0.2 mg/ml bovine serum albumin, 2 mM dithiothreitol, 10% (v/v) glycerol, at 22°C) [Coffin 2009b]; 267 mM-1 s-1 for DNA adenine (using the preferred sequence 5'-GCATACCGGATCAAGTAAATG-3', mutant enzyme N132A, in 20 mM potassium phosphate, pH 7.5, 200 mM NaCl, 0.2 mM EDTA, 0.2 mg/ml bovine serum albumin, 2 mM dithiothreitol, 10% (v/v) glycerol, at 22°C) [Coffin 2009b]; 300 mM-1 s-1 for DNA adenine (using the non-preferred sequence 5'-GCATAAAAGATCGTCTAAATG-3', mutant enzyme K139A, in 20 mM potassium phosphate, pH 7.5, 200 mM NaCl, 0.2 mM EDTA, 0.2 mg/ml bovine serum albumin, 2 mM dithiothreitol, 10% (v/v) glycerol, at 22°C) [Coffin 2009b]; 367 mM-1 s-1 for DNA adenine (using the preferred sequence 5'-GCATACCGGATCAAGTAAATG-3', mutant enzyme R116A, in 20 mM potassium phosphate, pH 7.5, 200 mM NaCl, 0.2 mM EDTA, 0.2 mg/ml bovine serum albumin, 2 mM dithiothreitol, 10% (v/v) glycerol, at 22°C) [Coffin 2009b]; 1.7 mM-1 s-1 for double stranded DNA adenine (with specific sequence AAACTT/TTTGAA, at pH 7.0 and 37°C) [Wons 2018]; 1.7 mM-1 s-1 for double stranded DNA adenine (with specific sequence AGGCTT/TCCGAA, at pH 7.0 and 37°C) [Wons 2018]; 1.9 mM-1 s-1 for double stranded DNA adenine (with specific sequence AACCTT/TTGGAA, at pH 7.0 and 37°C) [Wons 2018]; 1.9 mM-1 s-1 for single stranded DNA adenine (with specific sequence AAGCTT, at pH 7.0 and 37°C) [Wons 2018]; 2.2 mM-1 s-1 for double stranded DNA adenine (with specific sequence TAGCTT/ATGCAA, at pH 7.0 and 37°C) [Wons 2018]; 2.6 mM-1 s-1 for double stranded DNA adenine (with specific sequence ACGCTT/TGCGAA, at pH 7.0 and 37°C) [Wons 2018]; 2.7 mM-1 s-1 for double stranded DNA adenine (with specific sequence ATGCTT/TACGAA, at pH 7.0 and 37°C) [Wons 2018]; 2.9 mM-1 s-1 for double stranded DNA adenine (with specific sequence AATCTT/TTAGAA, at pH 7.0 and 37°C) [Wons 2018]; 4.2 mM-1 s-1 for double stranded DNA adenine (with specific sequence CAGCTT/GTCGAA, at pH 7.0 and 37°C) [Wons 2018]; 4.3 mM-1 s-1 for double stranded DNA adenine (with specific sequence GAGCTT/CTCGAA, at pH 7.0 and 37°C) [Wons 2018]
kcat/KM in Escherichia coli: 19.6 mM-1 s-1 for double stranded DNA adenine (with specific sequence AAGCTT/TTCGAA, at pH 7.0 and 37°C) [Wons 2018]; 86.1 mM-1 s-1 for double stranded DNA adenine (with specific sequence MAGCTT/TTCGAA, at pH 7.0 and 37°C) [Wons 2018]
Function in Escherichia coli: physiological function (DNA adenine methyltransferase is essential for proper DNA replication timing, gene regulation, and mismatch repair) [Coffin 2009a]; physiological function (synthesis of P pili (pyelonephritis-associated protein) is subjected to phase variation and switching between On and Off states is controlled by Dam methylation, Dam methylation inhibits OxyR binding in the On state, Dam methylation of the upstream GATC site in agn43 increases transcription initiation, which occurs precisely at the G nucleotide of the GATC, finP transcription is activated by Dam methylation, Dam methylation does not regulate tir gene transcription nor tir mRNA stability) [Low 2008]; physiological function (the formation of 6-methyladenine reduces the thermodynamic stability of DNA and changes DNA curvature, as a consequence, the methylation state of specific adenosine moieties can affect DNA-protein interactions. Dam methylation regulates virulence genes at the posttranscriptional level. Dam methylation plays a role in enterohemorrhagic Escherichia coli by controlling the production of the virulence factor Shiga toxin 2) [Marinus 2009]; physiological function (Dam is a key regulator of the pap operon which codes for the pilus proteins necessary for uropathogenic Escherichia coli cellular adhesion. Lrp, in the presence and in the absence of PapI and nonspecific DNA, specifically protects pap regulatory GATC sites from Dam methylation when allowed to compete with Dam for assembly on unmethylated and hemimethylated pap DNA. Only at low Lrp concentrations will Dam compete effectively for binding and methylation of the proximal GATC site, leading to a phase switch resulting in the expression of pili) [Peterson 2008]; metabolism (the enzyme, in addition to being responsible for GATC methylation, can also function as a methylation-independent transcriptional repressor) [Horton 2015]
Variants in Escherichia coli: K139A (site-directed mutagenesis, 2-3fold reduced DNA binding compared to the wild-type enzyme) [Horton 2005]; L122A (site-directed mutagenesis, slightly reduced activity compared to the wild-type enzyme, DNA binding is similar to the wild-type enzyme) [Horton 2005]; N120A (site-directed mutagenesis, slightly reduced activity compared to the wild-type enzyme, DNA binding is similar to the wild-type enzyme) [Horton 2005]; N120S (site-directed mutagenesis, slightly reduced activity compared to the wild-type enzyme, DNA binding is similar to the wild-type enzyme) [Horton 2005]; P134A (site-directed mutagenesis, 2-3fold reduced DNA binding compared to the wild-type enzyme) [Horton 2005]; P134G (site-directed mutagenesis, 2-3fold reduced DNA binding compared to the wild-type enzyme) [Horton 2005]; R124A (site-directed mutagenesis, over 100fold reduced activity and about 10fold reduced DNA binding compared to the wild-type enzyme) [Horton 2005]; R137A (site-directed mutagenesis, DNA binding is similar to the wild-type enzyme) [Horton 2005]; Y119A (site-directed mutagenesis, over 100fold reduced activity compared to the wild-type enzyme, 2-3fold reduced DNA binding compared to the wild-type enzyme) [Horton 2005]; Y138A (site-directed mutagenesis, DNA binding is similar to the wild-type enzyme) [Horton 2005]; construction of a ccrM null mutant [Kossykh 2004]; D181A (site-directed mutagenesis, inactive mutant, mutation abolishes base flipping, D181 seems to contact and stabilize the flipped base, i.e. the intermediate state of the base flipping process) [Liebert 2004]; S188A (site-directed mutagenesis, exchange in the loop next to the active site, 7-8fold reduction of kcat, mutant shows 92% of wild-type enzyme activity) [Liebert 2004]; T190A (site-directed mutagenesis, mutant shows 75% of wild-type enzyme activity) [Liebert 2004]; Y184A (site-directed mutagenesis, mutant shows 1.7% of wild-type enzyme activity) [Liebert 2004]; no methylation of the TGATCprox site after mutation of the site, and subsequently no PapI-dependent binding of Lrp to binding sites 1-3 [Hernday 2003]; mutant strains dam, dam mutS, and mutS, deficient in dam and/or mismatch repair, mutS strain does not display many differences from the wild-type at the transcriptional level, both dam and dam mutS strains show differential expression of 206 and 114 genes and expression at higher levels as wild-type, dam mutS strain shows higher variability among some of these induced genes than the dam strain, dam strain has a significantly higher level of basal double-strand breaks than the dam mutS strain [Robbins-Manke 2005]
Variants in Escherichia coli: L122A (reduces the size of an aliphatic hydrocarbon side chain, is sufficient to convert EcoDam into a bona fide maintenance MTase with pronounced preference for hemimethylated DNA) [Horton 2006]; EcoDam K9A variant, shows slightly reduced catalytic activity and DNA binding, shows a loss of specificity at the first base-pair, unable to methylate any of the near-cognate sites, base-flipping of substrates carrying a base-pair substitution at the first position of the target site is more efficient than with wild-type [Horton 2006]; N120A (loses its p-stacking with Gua1, shows small changes in specificity factor S1) [Horton 2006]; P134A (high catalytic activity, exhibits only a small reduction in the amplitude of the fluorescence change, but no detectable changes in the kinetics of base-flipping, induces base-flipping of the substrate with altered sequence at the third base-pair) [Horton 2006]; P134G (high catalytic activity, exhibits only a small reduction in the amplitude of the fluorescence change, but no detectable changes in the kinetics of base-flipping, induces base-flipping of the substrate with altered sequence at the third base-pair) [Horton 2006]; R124A (overall reduction in catalytic activity but methylates the near-cognate substrates GATT and GATG faster than the canonical GATC, no base-flipping signal) [Horton 2006]; Y138A (loses its interaction with the O6 atom of Gua1, shows small changes in specificity factor S1) [Horton 2006]; complementation of the Escherichia coli dam mutant strain GM2163 with the Yersinia enterocolitica dam gene [Faelker 2005]; E200G (produces wild-type phenotype) [Obarska 2006]; K184N (restriction-deficiency) [Obarska 2006]; L175P (slightly lowers the ability of the restriction enzyme to cut DNA) [Obarska 2006]; P218S (loss of ability to bind DNA) [Obarska 2006]; R163Q (produces wild-type phenotype) [Obarska 2006]; S154P (produces wild-type phenotype) [Obarska 2006]; Dam mutant, no global changes in transcription [Seshasayee 2007]; H171A (the mutant is almost as active as the wild type enzyme) [Jois 2008]; H335A (the mutant is catalytically inactive and binds to DNA more tightly than the wild type enzyme) [Jois 2008]; K9A (the mutant shows low activity and loss of recognition of Gua1) [Elsawy 2009]; K9A (the mutant shows strongly reduced methylation activity towards the sequence GATC) [Elsawy 2009]; K9A/Y138R (the double mutant is highly active and specific) [Elsawy 2009]; Y138R (the mutant which carries both base Gua1 recognition elements (K9 from EcoDam) is fully active and specific, about 2fold more active than the wild type enzyme) [Elsawy 2009]
Variants in Escherichia coli: K139A (the mutant displays increased kcat value compared to the wild type enzyme using the preferred DNA sequence 5'-GCATACCGGATCAAGTAAATG-3') [Coffin 2009b]; N126A (the mutant displays decreased kcat value compared to the wild type enzyme using the preferred DNA sequence 5'-GCATACCGGATCAAGTAAATG-3') [Coffin 2009b]; N132A (the mutant displays increased kcat value compared to the wild type enzyme using the preferred DNA sequence 5'-GCATACCGGATCAAGTAAATG-3') [Coffin 2009b]; R116A (the mutant displays increased kcat value compared to the wild type enzyme using the preferred DNA sequence 5'-GCATACCGGATCAAGTAAATG-3') [Coffin 2009b]; R137A (the mutant displays increased kcat value compared to the wild type enzyme using the preferred DNA sequence 5'-GCATACCGGATCAAGTAAATG-3') [Coffin 2009b]; R95A (the mutant displays increased kcat value compared to the wild type enzyme using the preferred DNA sequence 5'-GCATACCGGATCAAGTAAATG-3') [Coffin 2009b]; R124R/P134A (the mutant shows an increase of enzyme activity at GAAC sites) [Chahar 2010]; R124S/P134A (the mutant shows an increase of enzyme activity at GATG sites) [Chahar 2010]; R124S/P134S (the mutant shows an increase of enzyme activity at GATT sites) [Chahar 2010]; R124S/P134S/K139E/F159L/K241E (the mutant shows a more than 20fold preference for methylation at GATT, overall corresponding to a 1600fold change in specificity, the mutant is virtually inactive at GATC sites) [Chahar 2010]; N126A (the mutant shows large reduction in methylation activity) [Pollak 2012]; L122A (the mutant is almost inactive on unmethylated DNA. The variant is able to sense the methylation status of the 5'-GATC-3' double-stranded target recognition site and methylates only hemimethylated DNA with 35-40% of wild type activity) [Elsawy 2014]; L122A/P134A (the variant methylates hemimethylated DNA with 80% of wild type activity) [Elsawy 2014]; L122A/V133L (the mutant shows increased activity with hemimethylated DNA compared to the wild type enzyme) [Elsawy 2014]; L122A/V133L (the variant is able to sense the methylation status of the 5'-GATC-3' double-stranded target recognition site and methylates only hemimethylated DNA) [Elsawy 2014]; L122G (the mutant has no preference for hemimethylated substrate and is about 1.5fold more active than the wild type enzyme on the hemimethylated DNA substrate) [Elsawy 2014]; L122I (the variant methylates hemimethylated DNA with 98% of wild type activity) [Elsawy 2014]; L122S (the variant is able to sense the methylation status of the 5'-GATC-3' double-stranded target recognition site and methylates only hemimethylated DNA with 35-40% of wild type activity) [Elsawy 2014]
Variants in Escherichia coli: L122T (the variant methylates hemimethylated DNA with 90% of wild type activity) [Elsawy 2014]; L122V (the variant methylates hemimethylated DNA with 95% of wild type activity) [Elsawy 2014]; P134A (the variant methylates hemimethylated DNA with 100% of wild type activity) [Elsawy 2014]; V133A (the mutant shows increased activity with hemimethylated DNA compared to the wild type enzyme (160%)) [Elsawy 2014]; V133I (the mutant shows decreased activity with hemimethylated DNA compared to the wild type enzyme) [Elsawy 2014]; V133L (the mutant shows most strongly decreased activity with hemimethylated DNA compared to the wild type enzyme) [Elsawy 2014]; V133S (the mutant shows strongly decreased activity with hemimethylated DNA compared to the wild type enzyme) [Elsawy 2014]
Subunits in Escherichia coli: structure analysis of enzyme in ternary complex with partially and fully specific DNA and a methyl-donor analogue [Horton 2005]; secondary structure analysis [Liebert 2004]; dimer [Bheemanaik 2006]; dimer (Dam dimerizes on short, synthetic DNA, resulting in enhanced catalysis, however, dimerization is not observed on large genomic DNA) [Coffin 2009a]; x * 30000, SDS-PAGE [Elsawy 2014]
Molecular weight in Escherichia coli: 30000 Da (x * 30000, SDS-PAGE) [Elsawy 2014]
pH optimum in Escherichia coli: 8 (assay at) [Mashhoon 2004, Zinoviev 2004b]; 7.5 (assay at) [Liebert 2004]
Temperature optimum in Escherichia coli: 37 °C (assay at) [Mashhoon 2004, Liebert 2004]; 25 °C (assay at) [Zinoviev 2004b]
Organic solvents in Escherichia coli: Ethanol (ethanol (0.02% v/v) does not show any effect on enzyme) [Jois 2008]
Crystal structure in Escherichia coli: in complex with cognate DNA at 1.89 A resolution, in the presence of S-adenosyl-L-homocysteine [Horton 2006]; in complex with non-cognate DNA, lacking any GATC sequences, hanging drop vapor diffusion method, using 5-40% (w/v) PEG 200 from and 100 mM MES or HEPES (pH 6.4-7.0) [Horton 2015]; in complex with duplex DNA and AMP, hanging drop vapor diffusion method, using 10% (w/v) PEG 5000 monomethyl ether, 0.1 M HEPES pH 7.5, 0.2M potassium acetate and 15 mM MnCl2 at 20°C [Gupta 2015]
Cloning in Escherichia coli: gene yhdJ or ccrM, chromosomally encoded, DNA sequence determination and analysis, overvexpression decreases bacterial growth by altering cell division, cells show aberant morphology [Kossykh 2004]; overexpression as His-tagged protein in strain XL-2Blue [Mashhoon 2004]; expression of wild-type and mutant enzymes [Liebert 2004]; His-tagged EcoDam expressed in HMS174(DE3) cells [Horton 2006]; overproduction in Yersinia enterocolitica, increased spontaneous resistance to chloramphenicol 21.2fold and to streptomycin 39.4fold, decrease in resistance to 2-aminopurine, expression in Yersinia enterocolitica mutant strain GHY121, can complement it [Faelker 2005]; expressed in Escherichia coli BL21(DE3)pLysS cells [Jois 2008]; expressed in Escherichia coli XL2-Blue cells [Coffin 2009a, Coffin 2008]; expressed in Escherichia coli [Elsawy 2009]; expressed in Escherichia coli XL2 Blue cells [Coffin 2009b]; mutant enzymes are expressed in Escherichia coli HMS174(DE3) cells [Chahar 2010]; expressed in MCF-7 cells and in MCF-10A cells [Singh 2011]; expressed in Escherichia coli XL2Blue cells [Pollak 2012]; expressed in Escherichia coli HMS174 cells [Elsawy 2014]; expressed in Escherichia coli Hms174(DE3) cells [Horton 2015]; expressed in Escherichia coli NEB cells [Gupta 2015]
Purification in Escherichia coli: recombinant enzyme from overexpression [Kossykh 2004]; recombinant His-tagged enzyme from strain XL-2Blue [Mashhoon 2004]; recombinant wild-type and mutant enzymes to over 95% purity [Liebert 2004]; by Ni2+-affinity chromatography and gel filtration [Horton 2006]; heparin-Sepharose column chromatography [Jois 2008]; phosphocellulose column chromatography and Blue Sepharose column chromatography [Coffin 2009a, Coffin 2008, Coffin 2009b, Pollak 2012]; Ni-NTA agarose column chromatography [Elsawy 2009, Chahar 2010]; Ni-NTA column chromatography, and gel filtration [Elsawy 2014]; Ni2+ affinity column chromatography, UnoS column chromatography, and S75 Sepharose column chromatography [Horton 2015]; ceramic hydroxylapatite column chromatography and cation exchange column chromatography [Gupta 2015]
Application in Escherichia coli: pharmacology (enzyme is a target for antibiotics and antbiotic development) [Mashhoon 2004]; medicine (epigenetic effects, in addition to genotoxic effects, need to be considered in chemical carcinogenesis initiated by r7,t8-dihydroxy-t9,10-epoxy-7,8,9,10-tetrahydrobenzo[a]pyrene, since the inhibition of methylation may allow the expression of genes that promote tumor development) [Baskunov 2005]; medicine (potential targets for both vaccines and antimicrobials) [Bheemanaik 2006]; medicine (upregulation of recombinational repair in dam mutants allows for the efficient repair of double-strand breaks whose formation is dependent on functional mismatch repair) [Robbins-Manke 2005]; analysis (the first Gua is recognized by K9, removal of which abrogates the first base-pair recognition, the flipped target Ade binds to the surface of EcoDam in the absence of S-adenosyl-L-methionine, which illustrates a possible intermediate in the base-flipping pathway, the orphaned Thy residue displays structural flexibility by adopting an extrahelical or intrahelical position where it is in contact to N120) [Horton 2006]; analysis (structural model of the type IC M.EcoR124I DNA methyltransferase, comprising the HsdS subunit, two HsdM subunits, the cofactor S-adenosyl-L-methionine and the substrate DNA molecule) [Obarska 2006]; analysis (computational analysis of a published Dam knockout microarray alongside other publicly available) [Seshasayee 2007]; medicine (DNA adenine methyltransferase identification is a useful technology to map holocarboxylase synthetase binding sites in human chromatin) [Singh 2011]
Names used in Escherichia coli: DNA-adenine methyltransferase [Horton 2005]; EcoDam [Horton 2005, Liebert 2004, Zinoviev 2004b, Bheemanaik 2006, Horton 2006]; CcrM DNA adenine methyltransferase [Kossykh 2004]; cell cycle-regulated methyltransferase [Kossykh 2004]; DNA adenine methyltransferase [Kossykh 2004, Mashhoon 2004, Robbins-Manke 2005, Horton 2006, Faelker 2005, Seshasayee 2007, Jois 2008, Coffin 2009a, Low 2008, Marinus 2009, Bang 2008, Coffin 2008, Coffin 2009b, Peterson 2008, Singh 2011, Pollak 2012, Pollak 2015, Horton 2015]; DNA MTase [Kossykh 2004]; M.EcoKCcrM [Kossykh 2004]; Dam DNA-(adenine-N6)-methyltransferase [Liebert 2004, Horton 2006]; Dam DNA-(adenine-N6)-MTase [Liebert 2004]; Dam [Hernday 2003, Bheemanaik 2006, Robbins-Manke 2005, Horton 2006, Faelker 2005, Seshasayee 2007, Coffin 2009a, Kumar 2008, Elsawy 2009, Low 2008, Bang 2008, Coffin 2008, Coffin 2009b, Peterson 2008, Chahar 2010, Singh 2011, Pollak 2012, Pollak 2015, Elsawy 2014, Horton 2015]; DNA adenine methylase [Hernday 2003]; DNA [amino]-methyltransferase [Zinoviev 2004b]; DNA-[N6-adenine] MTase [Zinoviev 2004b]; EcoDam DNA-[N6-adenine] MTase [Zinoviev 2004b]; [N6-adenine] MTase [Zinoviev 2004b]; EcoRII DNA methyltransferase [Baskunov 2005]; M.EcoRII [Baskunov 2005]; DNA adenine MTase [Bheemanaik 2006]; M.EcoP15I [Bheemanaik 2006, Jois 2008, Kumar 2008]; M.EcoRI [Bheemanaik 2006]; M.EcoRV [Bheemanaik 2006]; N6-adenine MTase [Bheemanaik 2006]; type IC M.EcoR124I DNA methyltransferase [Obarska 2006]; EcoP15I MTase [Jois 2008]; DNA adenine methyltransferases [Kumar 2008]; EcoP15I [Kumar 2008, Gupta 2015]; N6 adenine MTase [Kumar 2008]; DNA-(adenine N6)-methyltransferase [Elsawy 2009, Elsawy 2014]; Dam methylase [Low 2008, Marinus 2009]; adenine-N6 DNA methyltransferase [Chahar 2010]; DNA-(adenine-N6)-methyltransferase [Chahar 2010, Bonnist 2012]; EcoRV [Bonnist 2012]; EcoKDam [Clark 2012]; isospecific adenine DNA methyltransferase [Wons 2018]; M.EcoVIII [Wons 2018]

References:
[Horton 2005] Horton, J.R.; Liebert, K.; Hattman, S.; Jeltsch, A.; Cheng, X. Transition from nonspecific to specific DNA interactions along the substrate-recognition pathway of dam methyltransferase (2005), Cell, 121, 349-361.
[Kossykh 2004] Kossykh, V.G.; Lloyd, R.S. A DNA adenine methyltransferase of Escherichia coli that is cell cycle regulated and essential for viability (2004), J. Bacteriol., 186, 2061-2067.
[Mashhoon 2004] Mashhoon, N.; Carroll, M.; Pruss, C.; Eberhard, J.; Ishikawa, S.; Estabrook, R.A.; Reich, N. Functional characterization of Escherichia coli DNA adenine methyltransferase, a novel target for antibiotics (2004), J. Biol. Chem., 279, 52075-52081.
[Liebert 2004] Liebert, K.; Hermann, A.; Schlickenrieder, M.; Jeltsch, A. Stopped-flow and mutational analysis of base flipping by the Escherichia coli Dam DNA-(adenine-N6)-methyltransferase (2004), J. Mol. Biol., 341, 443-454.
[Hernday 2003] Hernday, A.D.; Braaten, B.A.; Low, D.A. The mechanism by which DNA adenine methylase and PapI activate the pap epigenetic switch (2003), Mol. Cell, 12, 947-957.
[Zinoviev 2004b] Zinoviev, V.V.; Yakishchik, S.I.; Evdokimov, A.A.; Malygin, E.G.; Hattman, S. Symmetry elements in DNA structure important for recognition/methylation by DNA [amino]-methyltransferases (2004), Nucleic Acids Res., 32, 3930-3934.
[Baskunov 2005] Baskunov, V.B.; Subach, F.V.; Kolbanovskiy, A.; Kolbanovskiy, M.; Eremin, S.A.; Johnson, F.; Bonala, R.; Geacintov, N.E.; Gromova, E.S. Effects of benzo[a]pyrene-deoxyguanosine lesions on DNA methylation catalyzed by EcoRII DNA methyltransferase and on DNA cleavage effected by EcoRII restriction endonuclease (2005), Biochemistry, 44, 1054-1066.
[Bheemanaik 2006] Bheemanaik, S.; Reddy, Y.V.; Rao, D.N. Structure, function and mechanism of exocyclic DNA methyltransferases (2006), Biochem. J., 399, 177-190.
[Robbins-Manke 2005] Robbins-Manke, J.L.; Zdraveski, Z.Z.; Marinus, M.; Essigmann, J.M. Analysis of global gene expression and double-strand-break formation in DNA adenine methyltransferase- and mismatch repair-deficient Escherichia coli (2005), J. Bacteriol., 187, 7027-7037.
[Horton 2006] Horton, J.R.; Liebert, K.; Bekes, M.; Jeltsch, A.; Cheng, X. Structure and substrate recognition of the Escherichia coli DNA adenine methyltransferase (2006), J. Mol. Biol., 358, 559-570.
[Faelker 2005] Faelker, S.; Schmidt, M.A.; Heusipp, G. DNA methylation in Yersinia enterocolitica: role of the DNA adenine methyltransferase in mismatch repair and regulation of virulence factors (2005), Microbiology, 151, 2291-2299.
[Obarska 2006] Obarska, A.; Blundell, A.; Feder, M.; Vejsadova, S.; Sisakova, E.; Weiserova, M.; Bujnicki, J.M.; Firman, K. Structural model for the multisubunit Type IC restriction-modification DNA methyltransferase M.EcoR124I in complex with DNA (2006), Nucleic Acids Res., 34, 1992-2005.
[Seshasayee 2007] Seshasayee, A.S. An assessment of the role of DNA adenine methyltransferase on gene expression regulation in E. coli (2007), PLoS ONE, 2, e273.
[Jois 2008] Jois, P.; Madhu, N.; Rao, D. Role of histidine residues in EcoP15I DNA methyltransferase activity as probed by chemical modification and site-directed mutagenesis (2008), Biochem. J., 410, 543-553.
[Coffin 2009a] Coffin, S.R.; Reich, N.O. Escherichia coli DNA adenine methyltransferase: intrasite processivity and substrate-induced dimerization and activation (2009), Biochemistry, 48, 7399-7410.
[Kumar 2008] Kumar, R.; Srivastava, R.; Singh, R.; Surolia, A.; Rao, D. Activation and inhibition of DNA methyltransferases by S-adenosyl-L-homocysteine analogues (2008), Bioorg. Med. Chem., 16, 2276-2285.
[Elsawy 2009] Elsawy, H.; Podobinschi, S.; Chahar, S.; Jeltsch, A. Transition from EcoDam to T4Dam DNA recognition mechanism without loss of activity and specificity (2009), ChemBioChem, 10, 2488-2493.
[Low 2008] Low, D.; Casadesus, J. Clocks and switches: bacterial gene regulation by DNA adenine methylation (2008), Curr. Opin. Microbiol., 11, 106-112.
[Marinus 2009] Marinus, M.G.; Casadesus, J. Roles of DNA adenine methylation in host-pathogen interactions: mismatch repair, transcriptional regulation, and more (2009), FEMS Microbiol. Rev., 33, 488-503.
[Bang 2008] Bang, J.; Bae, S.H.; Park, C.J.; Lee, J.H.; Choi, B.S. Structural and dynamics study of DNA dodecamer duplexes that contain un-, hemi-, or fully methylated GATC sites (2008), J. Am. Chem. Soc., 130, 17688-17696.
[Coffin 2008] Coffin, S.R.; Reich, N.O. Modulation of Escherichia coli DNA methyltransferase activity by biologically derived GATC-flanking sequences (2008), J. Biol. Chem., 283, 20106-20116.
[Coffin 2009b] Coffin, S.R.; Reich, N.O. Escherichia coli DNA adenine methyltransferase: the structural basis of processive catalysis and indirect read-out (2009), J. Biol. Chem., 284, 18390-18400.
[Peterson 2008] Peterson, S.N.; Reich, N.O. Competitive Lrp and Dam assembly at the pap regulatory region: implications for mechanisms of epigenetic regulation (2008), J. Mol. Biol., 383, 92-105.
[Chahar 2010] Chahar, S.; Elsawy, H.; Ragozin, S.; Jeltsch, A. Changing the DNA recognition specificity of the EcoDam DNA-(adenine-N6)-methyltransferase by directed evolution (2010), J. Mol. Biol., 395, 79-88.
[Singh 2011] Singh, D.; Pannier, A.; Zempleni, J. Identification of holocarboxylase synthetase chromatin binding sites in human mammary cell lines using the DNA adenine methyltransferase identification technology (2011), Anal. Biochem., 413, 55-59.
[Bonnist 2012] Bonnist, E.Y.; Liebert, K.; Dryden, D.T.; Jeltsch, A.; Jones, A.C. Using the fluorescence decay of 2-aminopurine to investigate conformational change in the recognition sequence of the EcoRV DNA-(adenine-N6)-methyltransferase on enzyme binding (2012), Biophys. Chem., 160, 28-34.
[Pollak 2012] Pollak, A.J.; Reich, N.O. Proximal recognition sites facilitate intrasite hopping by DNA adenine methyltransferase: Mechanistic exploration of epigenetic gene regulation (2012), J. Biol. Chem., 287, 22873-22881.
[Clark 2012] Clark, T.A.; Murray, I.A.; Morgan, R.D.; Kislyuk, A.O.; Spittle, K.E.; Boitano, M.; Fomenkov, A.; Roberts, R.J.; Korlach, J. Characterization of DNA methyltransferase specificities using single-molecule, real-time DNA sequencing (2012), Nucleic Acids Res., 40, e29.
[Pollak 2015] Pollak, A.; Reich, N. DNA adenine methyltransferase facilitated diffusion is enhanced by protein-DNA roadblock complexes that induce DNA looping (2015), Biochemistry, 54, 2181-2192.
[Elsawy 2014] Elsawy, H.; Chahar, S. Increasing DNA substrate specificity of the EcoDam DNA-(adenine N6)-methyltransferase by site-directed mutagenesis (2014), Biochemistry, 79, 1262-1266.
[Horton 2015] Horton, J.; Zhang, X.; Blumenthal, R.; Cheng, X. Structures of Escherichia coli DNA adenine methyltransferase (Dam) in complex with a non-GATC sequence: Potential implications for methylation-independent transcriptional repression (2015), Nucleic Acids Res., 43, 4296-4308.
[Gupta 2015] Gupta, Y.K.; Chan, S.H.; Xu, S.Y.; Aggarwal, A.K. Structural basis of asymmetric DNA methylation and ATP-triggered long-range diffusion by EcoP15I (2015), Nat. Commun., 6, 7363 .
[Wons 2018] Wons, E.; Mruk, I.; Kaczorowski, T. Isospecific adenine DNA methyltransferases show distinct preferences towards DNA substrates (2018), Sci. Rep., 8, 8243 .